PIGC, phosphatidylinositol glycan anchor biosynthesis, class C (Homo sapiens)

Lipid-related gene in the LIPID MAPS Proteome Database (LMP000545). Gene ID 5279. UniProt Q92535.

Synonyms: GPI2
Alternate names: phosphatidylinositol N-acetylglucosaminyltransferase subunit C; PIG-C; phosphatidylinositol-glycan biosynthesis class C protein; phosphatidylinositol-glycan biosynthesis, class C protein
Map Location: 1q23-q25
EC Number: 2.4.1.198
Summary: This gene encodes an endoplasmic reticulum associated protein that is involved in glycosylphosphatidylinositol (GPI) lipid anchor biosynthesis. The GPI lipid anchor is a glycolipid found on many blood cells and serves to anchor proteins to the cell surface. The encoded protein is one subunit of the GPI N-acetylglucosaminyl (GlcNAc) transferase that transfers GlcNAc to phosphatidylinositol (PI) on the cytoplasmic side of the endoplasmic reticulum. Two alternatively spliced transcripts that encode the same protein have been found for this gene. A pseudogene on chromosome 11 has also been characterized. [provided by RefSeq, Jul 2008]
Catalytic Activity: UDP-N-acetyl-D-glucosamine + 1-phosphatidyl- 1D-myo-inositol = UDP + 6-(N-acetyl-alpha-D-glucosaminyl)-1- phosphatidyl-1D-myo-inositol.
Function: Part of the complex catalyzing the transfer of N- acetylglucosamine from UDP-N-acetylglucosamine to phosphatidylinositol, the first step of GPI biosynthesis.
Pathway: Glycolipid biosynthesis; glycosylphosphatidylinositol- anchor biosynthesis.
Similarity: Belongs to the PIGC family.
Subcellular Location: Endoplasmic reticulum membrane {ECO
Subunit: Associates with PIGA, PIGH, PIGP, PIGQ and DPM2. The latter is not essential for activity.
KEGG pathways: Glycosylphosphatidylinositol(GPI)-anchor biosynthesis; Metabolic pathways
Reactome pathways: Synthesis of glycosylphosphatidylinositol (GPI)
GO function: catalytic activity (TAS); phosphatidylinositol N-acetylglucosaminyltransferase activity (IEA)
GO process: cellular protein metabolic process (TAS); C-terminal protein lipidation (TAS); GPI anchor biosynthetic process (TAS); post-translational protein modification (TAS); preassembly of GPI anchor in ER membrane (TAS)
GO component: endoplasmic reticulum membrane (TAS); glycosylphosphatidylinositol-N-acetylglucosaminyltransferase (GPI-GnT) complex (IDA); integral component of membrane (IEA)
Domains: Phosphatidylinositol N-acetylglucosaminyltransferase subunit C